MNXR103114: Polyphosphate kinase

Reaction: diphosphate (MNXM11) + ADP (MNXM40333) = ATP (MNXM3) + phosphate (MNXM9)
Mass and charge balanced.
EC numbers: 2.7.4.1 (ATP-polyphosphate phosphotransferase); 2.7.7.4 (sulfate adenylyltransferase)

The same reaction in each source database:
- BiGG PPK (Polyphosphate kinase): ADP C10H12N5O10P2 + Diphosphate = ATP C10H12N5O13P3 + Phosphate
- Rhea 29431: phosphate + ATP = ADP + diphosphate
- SABIO-RK 7040: ATP + Phosphate = ADP + Diphosphate
- ModelSEED rxn09176 (polyphosphate kinase; PPKr): ATP + Phosphate = ADP + PPi
